Reaction: 15,17(3)-seco-F430-17(3)-acid cyclo-ligase (ADP-forming)
KEGG reaction R11629

Equation:
15,17(3)-Seco-F430-17(3)-acid + ATP <=> Coenzyme F430 + ADP + Orthophosphate

Compounds:
* ATP (C00002, C10H16N5O13P3)
* ADP (C00008, C10H15N5O10P2)
* Orthophosphate (C00009, H3PO4)
* Coenzyme F430 (C05777, C42H51N6NiO13)
* 15,17(3)-Seco-F430-17(3)-acid (C21512, C42H53N6NiO14)

Pathways:
* Porphyrin metabolism (map00860)
* Metabolic pathways (map01100)
* Biosynthesis of secondary metabolites (map01110)
* Microbial metabolism in diverse environments (map01120)
* Biosynthesis of cofactors (map01240)

Modules:
* Coenzyme F430 biosynthesis, sirohydrochlorin => coenzyme F430 (M00836)

Enzymes:
* coenzyme F430 synthetase (EC 6.4.1.9)

Orthologs:
* coenzyme F430 synthetase (cfbE, K21612)

Cross-references:
* RHEA: 52907
